Pathway figure: MinION sequencing from sea ice cryoconites leads to de novo genome reconstruction from metagenomes
Paper: MinION sequencing from sea ice cryoconites leads to de novo genome reconstruction from metagenomes. Catherine Maggiori, et al. Sci Rep. 2021;11:21041. PMC8548342, F5
Automatic matches of the figure's words to Homo sapiens gene names (unchecked): FLG, PDC, SMO, POR

Caption: Model of Hybrid_5 cellular systems based on genomic data. Central carbon, nitrogen, and sulfur metabolisms are present, as well as stress response genes and pathways. Central carbon metabolism: Cbc1 = cytochrome bc1 complex; CCO = cytochrome c oxidase, cbb3-type; cytC = cytochrome C; ED = Entner-Doudoroff pathway; EF = ethanol fermentation; EM = Embden-Meyerhof glycolysis; ETC = electron transport chain; FA = F-type ATPase; Q = ubiquinone/quinone pool; GS = glyoxylate shunt; LAF = lactic acid fermentation; ND = NADH dehydrogenase; PDC = pyruvate dehydrogenase complex; PFOR = pyruvate:ferredoxin oxidoreductase; SD = succinate dehydrogenase; TCA = tricarboxylic acid. Nitrogen metabolism: DN = denitrification; NR = nitrate reduction. Sulfur metabolism: SR = sulfur reduction. Cold shock response: csp = cold shock protein; rnr = cold shock-induced ribonuclease R. Osmotic stress response: bet = glycine/choline/proline betaine transporters; gsi = glutathione transporters; pro = glycine/proline betaine transporters; smo = sorbitol/mannitol transporters. Oxidative stress response: kat = catalase-peroxidase; per = peroxidase; pqi = paraquat-inducible protein A; ROS = reactive oxygen species; SD = superoxide dismutase; UV stress response: phr = photolyase; phy = phytoene synthase. FLG = flagellar biosynthesis genes.
